Organism: Acinetobacter baumannii AB0057
Source: RegPrecise 3
Regulator type: Transcription factor
Regulation mode: repressor
Size: 4 genes in 2 operons
Method: comparative genomics reconstruction; positions are relative to the first gene's start codon

Regulated operons:
Operon vanA-vanB
  Sites: TATGGATCCATA at -256 (score 4.8); ATTTGATCAATA at -186 (score 3.7); TATGGATCCAAA at -176 (score 4.9); ATTGGATCCAAT at -34 (score 5.5)
  vanA (AB57_1200): Vanillate O-demethylase oxygenase subunit (EC 1.14.13.82)
  vanB (AB57_1199): vanillate O-demethylase oxidoreductase (Vanillate degradation ferredoxin-like protein)
Operon vanK-vanP
  Sites: TATGGATCCATA at -247 (score 4.8); TTTGGATCCAAG at -153 (score 4.6)
  vanK (AB57_1201): vanillate transporter (MFS superfamily)
  vanP (AB57_1202): porin for vanillate trafficking

Regulon: VanR regulon
Biological process: Vanillate utilization
Effector: Vanillate
Regulator family: GntR/Others
Regulator locus tag: AB57_1198
Regulog: VanR - Moraxellaceae
